# BioQ regulon

Organism: Leifsonia xyli subsp. xyli str. CTCB07
Source: RegPrecise 3
Regulator type: Transcription factor
Regulation mode: repressor
Size: 7 genes in 2 operons
Method: comparative genomics reconstruction; positions are relative to the first gene's start codon

Regulated operons:
- bioY-yhfT-yhfS-bioM-bioN-Lxx20930. Sites: AGTGAACGCTGTTCAGG at -44 (score 5.8); GGTGAACACCGTTCAGT at -29 (score 5.7). Genes: bioY (Lxx20880): Substrate-specific component BioY of biotin ECF transporter; yhfT (Lxx20870): Long-chain-fatty-acid--CoA ligase (EC 6.2.1.3); yhfS (Lxx20900): acetyl-coA acyltransferase; bioM (Lxx20910): ATPase component BioM of energizing module of biotin ECF transporter; bioN (Lxx20920): Transmembrane component BioN of energizing module of biotin ECF transporter; Lxx20930: hypothetical protein.
- bioQ. Sites: ACTGAACGGTGTTCACC at -43 (score 5.7); CCTGAACAGCGTTCACT at -28 (score 5.8). Genes: bioQ (Lxx20890): Biotin repressor, TetR family.

Biological process: Biotin biosynthesis
Effector: Biotin
Regulator family: TetR
Regulator locus tag: Lxx20890
Regulog: BioQ - Micrococcineae
